# RPL30
Organism: Homo sapiens
Identifier: P62888
Protein name: Large ribosomal subunit protein eL30

Regulation collected from pathway and interaction resources:
1. MAP3K1 (Mitogen-activated protein kinase kinase kinase 1) acts on RPL30 [NetPath, PhosphoPoint, SPIKE, Wang; PMID 14743216]
2. MAP3K14 (Mitogen-activated protein kinase kinase kinase 14) acts on RPL30 [HPRD, NetPath, PhosphoPoint, SPIKE, Wang; PMID 14743216]
3. Signalling regulators without a cited paper, each activates RPL30: EIF5B, EIF6 [Wang]
4. RFX1 (MHC class II regulatory factor RFX1) induces transcription of RPL30 [ExTRI, NTNU.Curated; PMID 8224874, 8597601]
5. E2F4 (Transcription factor E2F4) regulates transcription of RPL30 [HTRIdb; PMID 17531812]
6. MYC (Myc proto-oncogene protein) induces transcription of RPL30 [TFactS; PMID 11085504]
7. Binding partners, no direction known: APP [HINT, InnateDB; PMID 21244100, 21832049]; NFKB2 [HPRD, NetPath, SPIKE, Wang; PMID 14743216]; RPL34 [HINT, Wang; PMID 23636399, 25901680, 25957688, 27665925, 29143818, 31080011, 31160784, 32268098, 32601485, 32669547, 32680882, 32687489, 33009412, 33479117, 35674491, 36259929, 36909531, 37020024, 37410842, 37491604, 37992713, 38227611, 38383785, 38383789]; RPL4 [HINT, Wang; PMID 33961781, 35271311]; RPL5 [HINT, Wang; PMID 33961781, 35271311]; RPS13 [HINT, Wang; PMID 23636399, 25901680, 25957688, 27665925, 29143818, 31080011, 31160784, 32268098, 32680882, 32687489, 33009412, 33961781, 36259929, 37020024, 37992713, 38227611]; RPS3A [HINT, Wang; PMID 31160784]; UBB [InnateDB, Wang; PMID 24816145]

Intercellular roles and location: ecm, intracellular
NetPath pathways: Epidermal growth factor receptor (EGFR); Tumor necrosis factor (TNF) alpha